Organism: Legionella pneumophila

Sub-pathway: (S)-tetrahydrodipicolinate from L-aspartate
Step 2 of 4: Aspartate-semialdehyde dehydrogenase, gene asd, UniProt O31219, EC 1.2.1.11
  L-aspartate 4-semialdehyde + phosphate + NADP(+) = 4-phospho-L-aspartate + NADPH + H(+) [RHEA:24284]
  Evidence for the pathway: by sequence model

Pathway: L-lysine biosynthesis via DAP pathway (amino-acid biosynthesis) in Legionella pneumophila.
